Class: enzyme

Ligands:
- Approved drug: bosutinib (inhibitor, inhibition; pIC50 6.7; human; PMID 19039322)
- IHMT-MST1-58 (inhibitor, inhibition; pIC50 7.6; human; PMID 36037148)
- SBP-3264 (inhibitor, inhibition; pIC50 7.6; human; PMID 34807584)
- XMU-MP-1 (inhibitor, inhibition; pIC50 6.3; human; PMID 34807584)
- cerdulatinib (inhibitor, inhibition, non-selective; pIC50 8.4; human; PMID 25253883)
- compound 38 [PMID: 20817473] (inhibitor, inhibition; pIC50 6.4; human; PMID 20817473)

Target: serine/threonine kinase 4
Family: MST subfamily
Genes: human STK4; mouse Stk4; rat Stk4